MNXR203644: reaction in the MetaNetX namespace

Reaction: S-adenosyl-L-homocysteine (MNXM1102167) + campesine B (MNXM1412240) + H(+) (MNXM1) = S-adenosyl-L-methionine (MNXM1363767) + campesine A (MNXM1412239)
Mass and charge balanced.
Compounds:
- S-adenosyl-L-homocysteine (MNXM1102167; chebi:57856), C14H20N6O5S, charge 0, SMILES NC1=NC=NC2=C1N=CN2[C@@H]1O[C@H](CSCC[C@H]([NH3+])C(=O)[O-])[C@@H](O)[C@H]1O
- campesine B (MNXM1412240; chebi:232510), C17H26N3, charge 1, SMILES CC(C)[C@H]1CN[C@@H](CC2=CNC3=C2C=CC=C3)C[NH+]1C
- H(+) (MNXM1; mnx:PROTON), H, charge 1, SMILES [H+]
- S-adenosyl-L-methionine (MNXM1363767; chebi:59789), C15H23N6O5S, charge 1, SMILES C[S+](CC[C@H]([NH3+])C(=O)[O-])C[C@H]1O[C@@H](N2C=NC3=C2N=CN=C3N)[C@H](O)[C@@H]1O
- campesine A (MNXM1412239; chebi:232509), C16H24N3, charge 1, SMILES CC(C)[C@H]1CN[C@@H](CC2=CNC3=C2C=CC=C3)C[NH2+]1

The same reaction in each source database:
- Rhea 82823: campesine A + S-adenosyl-L-methionine = campesine B + S-adenosyl-L-homocysteine + H(+)
